Protein: SIAH1 (siah E3 ubiquitin protein ligase 1)
Species: Homo sapiens
Database: PhosphoSitePlus regulatory sites
Protein type: Apoptosis; Cell development/differentiation; EC 6.3.2.-; EC 6.3.2.19; Ligase; Motility/polarity/chemotaxis; UBIQUITIN LIGASE; Ubiquitin conjugating system; Ubiquitin ligase
UniProt: Q8IUQ4

Modified sites with a known effect (7):
- S19 phosphorylation: GTSKCPPsQRVPALT | function: molecular association, regulation; ubiquitination; activity, inhibited | protein binding: HIPK2 (disrupted) | note: facilitates HIPK2 polyubiquitination | PMID 18536714
- T70 phosphorylation: SNCRPKLtCCPTCRG | function: molecular association, regulation; acetylation; intracellular localization | process: signaling pathway regulation | protein binding: GAPDH (induced) | note: augments p300 acetylation;  nuclear translocation | PMID 25391652
- T74 phosphorylation: PKLTCCPtCRGPLGS | function: molecular association, regulation; acetylation; intracellular localization | process: signaling pathway regulation | protein binding: GAPDH (induced) | note: augments p300 acetylation;  nuclear translocation | PMID 25391652
- Y100 phosphorylation: SVLFPCKyASSGCEI | domain Sina | function: protein stabilization | process: apoptosis, altered | PMID 16230351
- Y126 phosphorylation: ELCEFRPySCPCPGA | domain Sina | function: protein stabilization | process: apoptosis, altered | PMID 16230351
- T235 phosphorylation: NGHRRRLtWEATPRS | domain Sina | function: molecular association, regulation; acetylation; intracellular localization | process: signaling pathway regulation | protein binding: GAPDH (induced) | note: augments p300 acetylation;  nuclear translocation | PMID 25391652
- T239 phosphorylation: RRLTWEAtPRSIHEG | domain Sina | function: molecular association, regulation; acetylation; intracellular localization | process: signaling pathway regulation | protein binding: GAPDH (induced) | note: augments p300 acetylation;  nuclear translocation | PMID 25391652
